Letrozole
Homo sapiens, Comparative Toxicogenomics Database, MeSH D000077289

Letrozole results in decreased expression of protein:
- CCND1, CCND2 (PMID 16033851)
- MKI67, PGR (PMID 16002280)
- GJA1 (PMID 29180066)

Letrozole results in increased expression of protein:
- FSHB, LHB (PMID 15123030)
- CDKN1A (PMID 20054642)
- LIF (PMID 21851939)

Letrozole results in increased expression of mRNA:
- DKK1, FGF22, LIF, LIFR (PMID 21851939)

Letrozole results in decreased activity of protein:
- CYP19A1 (PMID 15837728)
- CYP51A1 (PMID 16989930)

Letrozole results in increased activity of protein:
- CYP19A1 (PMID 20087668)

Letrozole results in decreased phosphorylation of protein:
- RPS6 (PMID 16033851)

Interactions in context:
- [Letrozole co-treated with Everolimus] results in decreased expression of CCND1 protein (PMID 16033851)
- [Sirolimus co-treated with Letrozole] results in decreased expression of CCND1 protein (PMID 20054642)
- [Sorafenib co-treated with Letrozole] results in decreased expression of CCND1 protein (PMID 20054642)
- [Letrozole co-treated with Everolimus] results in decreased expression of CCND2 protein (PMID 16033851)
- [Oleic Acid co-treated with Letrozole] affects the localization of CYCS protein (PMID 24161488)
- [Olive Oil co-treated with Letrozole] affects the localization of CYCS protein (PMID 24161488)
- Letrozole inhibits the reaction [sodium arsenite results in increased activity of CYP19A1 protein] (PMID 32197950)
- Letrozole inhibits the reaction [[sodium arsenite results in increased activity of CYP19A1 protein] which results in increased abundance of Estradiol] (PMID 32197950)
- Letrozole inhibits the reaction [sodium arsenite results in increased expression of CYP19A1 mRNA] (PMID 24068038)
- CYP2A6 gene polymorphism affects the oxidation of Letrozole (PMID 19845430)
- CYP2A6 protein results in increased oxidation of Letrozole (PMID 19845430)
- CYP3A4 protein results in increased oxidation of Letrozole (PMID 19845430)
- [Letrozole co-treated with Everolimus] results in increased phosphorylation of and results in decreased activity of EIF4EBP1 protein (PMID 16033851)
- Letrozole results in increased phosphorylation of and results in decreased activity of EIF4EBP1 protein (PMID 16033851)
- Letrozole inhibits the reaction [sodium arsenite results in increased activity of and results in increased secretion of MMP2 protein] (PMID 24068038)
- Letrozole inhibits the reaction [sodium arsenite results in increased activity of and results in increased secretion of MMP9 protein] (PMID 24068038)
- [Letrozole co-treated with Everolimus] inhibits the reaction [Androstenedione affects the activity of MTOR protein] (PMID 16033851)
- Letrozole inhibits the reaction [Androstenedione affects the activity of MTOR protein] (PMID 16033851)
- Letrozole inhibits the reaction [Estradiol affects the activity of MTOR protein] (PMID 16033851)
- [Sirolimus co-treated with Letrozole] results in decreased expression of MYC protein (PMID 20054642)
- [Sorafenib co-treated with Letrozole] results in decreased expression of MYC protein (PMID 20054642)
- [Letrozole co-treated with Everolimus] results in decreased phosphorylation of and affects the activity of RB1 protein (PMID 16033851)
- Letrozole results in decreased phosphorylation of and affects the activity of RB1 protein (PMID 16033851)
- [Sirolimus co-treated with Letrozole] results in decreased expression of RB1 protein (PMID 20054642)
- [Sorafenib co-treated with Letrozole] results in decreased expression of RB1 protein (PMID 20054642)
- [Letrozole co-treated with Everolimus] results in decreased phosphorylation of RPS6 protein (PMID 16033851)
- Letrozole inhibits the reaction [SLC22A2 protein results in increased uptake of 4-(4-dimethylaminostyryl)-1-methylpyridinium] (PMID 21599003)
- Letrozole inhibits the reaction [Metribolone results in increased activity of TERT protein] (PMID 19561322)

Effects on cell and tissue processes:
- Letrozole results in increased apoptotic process, in Breast, Cell Line, Tumor (PMID 20160726)
- Zoledronic Acid promotes the reaction [Letrozole results in increased apoptotic process], in Breast, Cell Line, Tumor (PMID 20160726)
- Letrozole results in decreased cell cycle, in Mammary Glands, Human, Cell Line, Tumor (PMID 20054642)
- [Sorafenib co-treated with Letrozole] results in decreased cell cycle, in Mammary Glands, Human, Cell Line, Tumor (PMID 20054642)
- [Sorafenib co-treated with Letrozole] results in increased cell death, in Mammary Glands, Human, Cell Line, Tumor (PMID 20054642)
- Letrozole inhibits the reaction [sodium arsenite results in increased cell population proliferation], in Breast, Cell Line (PMID 24068038)
- Letrozole inhibits the reaction [Testosterone results in increased cell population proliferation], in Mammary Glands, Human, Cell Line, Tumor (PMID 20054642, 30817981)
- Letrozole inhibits the reaction [Testosterone results in increased cell population proliferation], in Breast, Cell Line, Tumor (PMID 16263272)
- Letrozole inhibits the reaction [Testosterone results in increased cell population proliferation], in MCF-7 Cells (PMID 30817981)
- Letrozole results in decreased cell population proliferation, in Breast, Cell Line, Tumor (PMID 20160726)
- [Sorafenib co-treated with Letrozole] results in decreased cell population proliferation, in Mammary Glands, Human, Cell Line, Tumor (PMID 20054642)
- Letrozole results in decreased estradiol secretion, in MCF-7 Cells (PMID 30817981)
- Letrozole results in decreased estradiol secretion, in Mammary Glands, Human, Cell Line, Tumor (PMID 30817981)
- Letrozole results in decreased estradiol secretion, in Mammary Glands, Human, Fibroblasts, Cell Line (PMID 30817981)
- Letrozole inhibits the reaction [sodium arsenite results in increased positive regulation of cell migration], in Mammary Glands, Human, Cell Line, Tumor (PMID 32197950)
- Letrozole inhibits the reaction [sodium arsenite results in increased positive regulation of cell population proliferation], in Mammary Glands, Human, Cell Line, Tumor (PMID 32197950)
- [Ketoconazole results in decreased xenobiotic metabolic process] which results in decreased oxidation of Letrozole, in Microsomes, Liver (PMID 19845430)
- [Methoxsalen results in decreased xenobiotic metabolic process] which results in decreased oxidation of Letrozole, in Microsomes, Liver (PMID 19845430)
